Relations of Homo sapiens SEPSECS in Comparative Toxicogenomics Database, through Pathway Commons
Gene-to-gene relations here were derived automatically, often by joining two papers through a shared chemical. They need not mean that one gene acts on the other.

SEPSECS has its expression controlled by INS [PMID 28628672]; NOG [PMID 27188386]; PIK3CA [PMID 20453058].
SEPSECS is affected by 17beta-estradiol [PMID 31614463]; 3-isobutyl-1-methyl-7H-xanthine [PMID 28628672]; benzo[a]pyrene [PMID 22228805, 27901495, 32234424]; bisphenol A [PMID 28628672]; butanal [PMID 26079696]; cadmium atom [PMID 35301059]; cyclosporin A [PMID 25562108]; dexamethasone [PMID 28628672]; dicrotophos [PMID 28302478]; dorsomorphin [PMID 27188386]; entinostat [PMID 26272509, 27188386]; fragrance [PMID 24768652]; indometacin [PMID 28628672]; leflunomide [PMID 28988120]; methyl methanesulfonate [PMID 23649840, 26011545]; methylmercury chloride [PMID 28001369]; naphthoquinone [PMID 23811387]; nickel atom [PMID 25583101]; ozone [PMID 28652203]; paracetamol [PMID 21420995, 26690555, 29067470]; pentanal [PMID 26079696]; quercetin [PMID 21632981]; resorcinol [PMID 22623647]; thimerosal [PMID 27188386]; trichostatin A [PMID 24935251].
SEPSECS is affected by urethane [PMID 28818685]; valproic acid [PMID 23179753, 24383497, 24935251, 25979313]; vorinostat [PMID 27188386].